EC 2.4.1.292: GalNAc-alpha-(1->4)-GalNAc-alpha-(1->3)-diNAcBac-PP-undecaprenol alpha-1,4-N-acetyl-D-galactosaminyltransferase (BRENDA)
Reaction: 3 UDP-N-acetyl-alpha-D-galactosamine + GalNAc-alpha-(1->4)-GalNAc-alpha-(1->3)-diNAcBac-PP-tritrans,heptacis-undecaprenol = 3 UDP + [GalNAc-alpha-(1->4)]4-GalNAc-alpha-(1->3)-diNAcBac-PP-tritrans,heptacis-undecaprenol
Class: Transferases > Glycosyltransferases > Hexosyltransferases
Synonyms: PglH
MetaCyc pathways: protein N-glycosylation (bacterial)

Olivier, N.B.; Chen, M.M.; Behr, J.R.; Imperiali, B. In vitro biosynthesis of UDP-N,N'-diacetylbacillosamine by enzymes of the Campylobacter jejuni general protein glycosylation system (2006), Biochemistry, 45, 13659-13669.
Organisms: Campylobacter jejuni, Campylobacter jejuni NCTC 11168
Protein: gene pglH [Campylobacter jejuni, Campylobacter jejuni NCTC 11168]
Natural substrates and products: 3 UDP-N-acetyl-alpha-D-galactosamine + GalNAc-alpha-(1->4)-GalNAc-alpha-(1->3)-Bac2,4diNAc-diphospho-tritrans,heptacis-undecaprenol -> 3 UDP + [GalNAc-alpha-(1->4)]4-GalNAc-alpha-(1->3)-Bac2,4diNAc-diphospho-tritrans,heptacis-undecaprenol [Campylobacter jejuni]
Substrates and products: in vitro transfer of N,N'-diacetylbacillosamine phosphate onto undecaprenyl-phosphate and the in vitro enzymatic synthesis of the heptasacccharide using a chemically synthesized undecaprenyl diphosphate-linked N,N'-diacetylbacillosamine. The reactions of PglC, PglA, PglH, PglJ and PglI are coupled in a single reaction vessel, NMR spectrometric product analysis [Campylobacter jejuni]
Function: metabolism (the Pgl pathway produces the N-linked glycan heptasaccharide GalNAc-alpha1,4-GalNAc-alpha1,4-(Glcbeta1,3)-GalNAc-alpha1,4-GalNAc-alpha1,4-GalNAc-alpha1,3-Bac2,4diNAc-1-Asn. The pathway begins with pyrophosphate bond formation between the Bac2,4diNAc phosphate and undecaprenylphosphate by Cj1124c (PglC) to form Bac2,4diNAc-alpha1-PP-Und. One N-acetylgalactosamine is linked to the polyisoprenediphosphate-bound N,N'-diacetylbacillosamine by Cj1125c (PglA) to form GalNAc-alpha1,3-Bac2,4diNAc-alpha1-PP-Und. Next, four additional GalNAc and one branching glucose are added sequentially to the isoprene-linked disaccharide by PglJ, PglH, and PglI, to form the heptasaccharide, overview) [Campylobacter jejuni]
Names used: PglH [Campylobacter jejuni]

Troutman, J.M.; Imperiali, B. Campylobacter jejuni PglH is a single active site processive polymerase that utilizes product inhibition to limit sequential glycosyl transfer reactions (2009), Biochemistry, 48, 2807-2816.
Organisms: Campylobacter jejuni
Protein: gene pglH
Natural substrates and products: 3 UDP-N-acetyl-alpha-D-galactosamine + GalNAc-alpha-(1->4)-GalNAc-alpha-(1->3)-Bac2,4diNAc-diphospho-tritrans,heptacis-undecaprenol -> 3 UDP + [GalNAc-alpha-(1->4)]4-GalNAc-alpha-(1->3)-Bac2,4diNAc-diphospho-tritrans,heptacis-undecaprenol
Function: evolution (PglH is a glycosyltransferase protein containing the conserved EX7E sequence motif); metabolism (PglH is involved in the N-linked glycan structure formation, which is realized through a series of sequential glycosyl transfer reactions from uridine diphosphate-activated sugars to an undecaprenyl diphosphate carrier. Once undecaprenyl-diphospho-Bac2,4diNAc is formed by PglC, PglF, PglE, and PglD, sequential N-acetyl-galactosamine transfer reactions are catalyzed by PglA, PglJ and PglH to provide undecaprenyldiphospho-Bac2,4diNAc-GalNAc, undecaprenyldiphospho-Bac2,4diNAc-(GalNAc)2 and undecaprenyldiphospho-Bac2,4diNAc-(GalNAc)5, respectively); physiological function (the glycosyl transfer polymerase is related to the virulence of Campylobacter jejuni, PglH is a single active site processive polymerase, that utilizes product inhibition to limit sequential glycosyl transfer reactions, the reactions cease after the addition of just three GalNAc residues, overview. Processive mechanism under initial rate conditions, but product inhibition and product accumulation led to PglH release of intermediate products prior to complete conversion to the native ultimate product. A single active site is responsible for all three transferase reactions, requirement of the EX7E motif in catalysis. Increased binding affinity with increasing glycan size is proposed to provide PglH with a counting mechanism that does not allow the transfer of more than three GalNAc residues, mechanismm overview)
Variants: D170A (site-directed mutagenesis); D306A (site-directed mutagenesis); D307A (site-directed mutagenesis); E171A (site-directed mutagenesis); E179A (site-directed mutagenesis); E265A (site-directed mutagenesis); E273A (site-directed mutagenesis); E308A (site-directed mutagenesis); E316A (site-directed mutagenesis); E346A (site-directed mutagenesis); E354A (site-directed mutagenesis); E41A (site-directed mutagenesis); E49A (site-directed mutagenesis); R191A (site-directed mutagenesis)
pH optimum: 8.5 (assay at)
Cloning: gene pglH, expression of the N-terminally octahistidine-tagged enzyme containing a TEV cleavage sequence in Escherichia coli strain BL-21 RIL using a modified auto-induction method
Purification: recombinant N-terminally octahistidine-tagged enzyme from Escherichia coli strain BL-21 RIL by nickel affinity chromatography, followed by cleavage of the His8-tag by TEV protease and another step of nickel affinity chromatography
Names used: PglH

Karlyshev, A.V.; Everest, P.; Linton, D.; Cawthraw, S.; Newell, D.G.; Wren, B.W. The Campylobacter jejuni general glycosylation system is important for attachment to human epithelial cells and in the colonization of chicks (2004), Microbiology, 150, 1957-1964.
Organisms: Campylobacter jejuni, Campylobacter jejuni NCTC 11168
Protein: and 11168H, hypermotile derivative of strains NCTC 11168 and 11828, gene pglH, cj1129 [Campylobacter jejuni, Campylobacter jejuni NCTC 11168]
Function: malfunction (pglH mutants have significantly reduced ability to adhere to and invade human epithelial Caco-2 cells, the 81116 pglH mutant is also severely affected in its ability to colonize chicks) [Campylobacter jejuni]
Variants: construction of pglH::kanr mutants, and complementation studies. The pglH::kanr mutant of strain 81116 has reduced colonization efficiency in a chick model. Mutation of pglH in strains 11168H and 81116 results in the reduced attachment to and invasion of Caco-2 cells. Reduction in attachment and invasion for strain 81116 are 23fold and 15fold, respectively, whereas the corresponding figures for strain 11168H are 6fold and and 5.4fold, respectively [Campylobacter jejuni]
Cloning: gene pglH, cj1129,par of the pgl gene cluster [Campylobacter jejuni]

Glover, K.J.; Weerapana, E.; Imperiali, B. In vitro assembly of the undecaprenylpyrophosphate-linked heptasaccharide for prokaryotic N-linked glycosylation (2005), Proc. Natl. Acad. Sci. USA, 102, 14255-14259.
Organisms: Campylobacter jejuni, Campylobacter jejuni NCTC 11168
Protein: gene pglH, pgl gene cluster [Campylobacter jejuni, Campylobacter jejuni NCTC 11168]
Natural substrates and products: 3 UDP-N-acetyl-alpha-D-galactosamine + GalNAc-alpha-(1->4)-GalNAc-alpha-(1->3)-Bac2,4diNAc-diphospho-tritrans,heptacis-undecaprenol -> 3 UDP + [GalNAc-alpha-(1->4)]4-GalNAc-alpha-(1->3)-Bac2,4diNAc-diphospho-tritrans,heptacis-undecaprenol [Campylobacter jejuni]
Substrates and products: in vitro, trisaccharide is prepared by using PglA and PglJ and then reacts singly with PglH [Campylobacter jejuni, Campylobacter jejuni NCTC 11168]
Function: metabolism (PglH is part of a general N-linked glycosylation pathway, encoded by the pgl gene cluster, which culminates in the transfer of a heptasaccharide: GalNAc-alpha1,4-GalNAc-alpha1,4-(Glcbeta1,3)-GalNAc-alpha1,4-GalNAc-alpha1,4-GalNAc-alpha1,3-Bac, where Bac is bacillosamine (2,4-diacetamido-2,4,6-trideoxyglucose), from a membrane-anchored undecaprenylpyrophosphate-linked donor to the asparagine side chain of proteins at the Asn-X-Ser/Thr motif. The glycosyltransferases, PglA, PglH, PglI, and PglJ, responsible for the biosynthesis of the Und-PP-linked heptasaccharide. Elongation of the trisaccharide with PglH results in a hexasaccharide revealing the polymerase activity of PglH) [Campylobacter jejuni]
Localisation: membrane (asociated) [Campylobacter jejuni]
Subunits: x * 41000, recombinant His-tagged PglH, SDS-PAGE [Campylobacter jejuni]
Molecular weight: 41000 Da (x * 41000, recombinant His-tagged PglH, SDS-PAGE) [Campylobacter jejuni]
pH optimum: 7-8 (assay at) [Campylobacter jejuni]
Cloning: gene pglH, overexpression of His-tagged PglH in Escherichia coli [Campylobacter jejuni]
Purification: recombinant His-tagged PglH from Escherichia coli by nickel affinity chromatography [Campylobacter jejuni]
Names used: PglH [Campylobacter jejuni]

Boerud, B.; Viburiene, R.; Hartley, M.D.; Paulsen, B.S.; Egge-Jacobsen, W.; Imperiali, B.; Koomey, M. Genetic and molecular analyses reveal an evolutionary trajectory for glycan synthesis in a bacterial protein glycosylation system (2011), Proc. Natl. Acad. Sci. USA, 108, 9643-9648.
Organisms: Neisseria gonorrhoeae, Neisseria meningitidis
Protein: strains FA1090 and N400, gene pglH [Neisseria gonorrhoeae]; strains FAM18 and Z2491, gene pglH [Neisseria meningitidis]
Natural substrates and products: 3 UDP-N-acetyl-alpha-D-galactosamine + GalNAc-alpha-(1->4)-GalNAc-alpha-(1->3)-Bac2,4diNAc-diphospho-tritrans,heptacis-undecaprenol -> 3 UDP + [GalNAc-alpha-(1->4)]4-GalNAc-alpha-(1->3)-Bac2,4diNAc-diphospho-tritrans,heptacis-undecaprenol [Neisseria gonorrhoeae, Neisseria meningitidis]; PglH (from ORF3) acts as a glucosyltransferase, which uses both undecaprenyl-diphospho-linked Bac2,4diNAc and glyceramido-acetamido trideoxyhexose, GATDH, glycosyltransferase specificity of PglH, overview. Recombinantly expressed PglH from strain Z2491 specifically transfers UDP-Glc to undecaprenyldiphospho-Bac2,4diNAc. PglH shows no transferase activity in the presence of UDP-Gal, UDP-GlcNAc, UDPGalNAc, and GDP-Man [Neisseria meningitidis]; PglH (from ORF3) acts as a glucosyltransferase, which uses both UndPP-linked diNAcBac and glyceramido-acetamido trideoxyhexose, GATDH [Neisseria gonorrhoeae]
Function: malfunction (polymorphisms in PglH are associated with diminished glycosyltransferase activity) [Neisseria meningitidis]; Pgl genotypes and phenotypes of strains, overview [Neisseria meningitidis]; Pgl genotypes and phenotypes of strains, overview. Epistatic interactions involving pglH at the intragenic and intergenic levels [Neisseria gonorrhoeae]; physiological function (metabolic conflict related to competition for a shared substrate between the opposing glycosyltransferases PglA and PglH) [Neisseria meningitidis]; physiological function (metabolic conflict related to competition for a shared substrate between the opposing glycosyltransferases PglA and PglH. Protein-linked PglH-derived disaccharides are immunogenic and antigenic, both diNAcBac- and GATDH-based PglH-derived glycans act as glycosyl donors in general, broad-spectrum protein glycosylation) [Neisseria gonorrhoeae]
Variants: H371R (site-directed mutagenesis, strain FA 1090, the mutation is sufficient to restore PglH activity in the wild-type FA1090 strain) [Neisseria gonorrhoeae]; replacement of the strain N400 locus carrying the deleted form of ORFs 2 and 3 with those derived from the Neisseria gonorrhoeae strain FA1090 and from diverse neisserial strains into Neisseria gonorrhoeae strain N400 in which the pgl gene function and associated glycan structures is defined, mutant glycosylation patterns, overview. The presence of a stereotypic, conserved deletion mutation is inactivating pglH in strains of Neisseria gonorrhoeae, Neisseria meningitidis, and related commensals [Neisseria gonorrhoeae]; replacement of the strain N400 locus carrying the deleted form of ORFs 2 and 3 with those derived from the Neisseria gonorrhoeae strain FA1090. The presence of a stereotypic, conserved deletion mutation is inactivating pglH in strains of Neisseria gonorrhoeae, Neisseria meningitidis, and related commensals [Neisseria meningitidis]
Names used: PglH [Neisseria gonorrhoeae, Neisseria meningitidis]

Anonsen, J.; Vik, A.; Borud, B.; Viburiene, R.; Aas, F.; Kidd, S.; Aspholm, M.; Koomey, M. Characterization of a unique tetrasaccharide and distinct glycoproteome in the O-linked protein glycosylation system of Neisseria elongata subsp. glycolytica (2016), J. Bacteriol., 198, 256-267 .
Organisms: Neisseria elongata subsp. glycolytica
Protein: A0A0N7IL44
Function: physiological function (a null mutation in pglH leads to the expression of a di-N-acetylbacillosamine-monosaccharide glycoform. PglH participates in the synthesis of undecaprenyldiphosphate-di-Nacetylbacillosamine-glucose)
Names used: PglH

Borud, B.; Barnes, G.; Brynildsrud, O.; Fritzsonn, E.; Caugant, D. Genotypic and phenotypic characterization of the O-linked protein glycosylation system reveals high glycan diversity in paired meningococcal carriage isolates (2018), J. Bacteriol., 200, e00794-17 .
Organisms: Neisseria elongata subsp. glycolytica
Substrates and products: PglH2 variant acts on both diNAcBac and GATDH to generate GlcNAc-containing disaccharides; N,N'-diacetylbacillosamine + glyceramido-acetamido trideoxyhexose -> ?
Function: evolution (genotyping, overview. The variable presence of two open reading frames (ORFs) in the pgl locus includes a putative glycosyltransferase gene, pglG, in addition to a glucosyltransferase-expressing gene, pglH. Polymorphisms exist at the gene level described for pglH and pglH2, where only one nonsynonymous mutation is accountable for the glycoform switch from Glc to GlcNAc. lacking these two ORFs retain the first 40 bp of pglG and the last 100 bp of pglH. Homologous recombination within the pgl loci, through genomic analysis of 100 African serogroup A isolates in Ethiopia in 2014, is detected representing the clonal replacement of hypervirulent meningococcal clone sequence type 7 (ST-7) by the ST-2859 descendant clone. Major polymorphism in pgl gene content within a small geographic area. This recombination event seems to emphasizes the role of protein glycosylation diversity in immune evasion. Polymorphisms exist at the gene level described for pglH and pglH2, where only one nonsynonymous mutation is accountable for the glycoform switch from Glc to GlcNAc. One subcluster has pglH while the other has the pglH2 variant allele); malfunction (pgl genotypes and glycosylation phenotypes in meningococcal isolates and the changes occurring during short-term asymptomatic carriage, overview. Polymorphisms exist at the gene level described for pglH and pglH2, where only one nonsynonymous mutation is accountable for the glycoform switch from Glc to GlcNAc); more than 30 different glycoforms can be synthesized by combinations of glycosyltransferases and the O-acetylase within neisserial species; physiological function (PglH2 is a glucosyltransferase that acts on both N,N'-diacetylbacillosamine (diNAcBac) and glyceramido-acetamido trideoxyhexose (GATDH) to generate glucose GlcNAc-containing disaccharides)
Cloning: gene pglH2, genotyping, overview. The variable presence of two open reading frames (ORFs) in the pgl locus includes a putative glycosyltransferase gene, pglG, in addition to a glucosyltransferase-expressing gene, pglH. One subcluster has pglH while the other has the pglH2 variant allele. Strains lacking these two ORFs retain the first 40 bp of pglG and the last 100 bp of pglH. Homologous recombination within the pgl loci through genomic analysis of 100 African serogroup A isolates is detected representing the clonal replacement of hypervirulent meningococcal clone sequence type 7 (ST-7) by the ST-2859 descendant clone. Polymorphisms exist at the gene level described for pglH and pglH2, where only one nonsynonymous mutation is accountable for the glycoform switch from Glc to GlcNAc. One subcluster has pglH while the other has the pglH2 variant allele. The pglH locus shows polymorphisms between STs along the whole gene. A 5' point mutation (guanosine to cytosine) adjacent to the polycytosine [poly(C)] tract is found in individuals 20, 22, and 33 carrying ST-192 isolates
Names used: pglH2